Alpha-ribazole biosynthesis in Prosthecochloris aestuarii (strain DSM 271 / SK 413)

Class: Nucleoside biosynthesis

Sub-pathway: alpha-ribazole from 5,6-dimethylbenzimidazole
Step 1 of 2: Nicotinate-nucleotide--dimethylbenzimidazole phosphoribosyltransferase, gene cobT (Paes_1254), UniProt B4S893, EC 2.4.2.21
  5,6-dimethylbenzimidazole + nicotinate beta-D-ribonucleotide = alpha-ribazole 5'-phosphate + nicotinate + H(+) [RHEA:11196]
  Evidence for the pathway: by sequence model
